Organism: Homo sapiens
Type: enzyme
Location: Cytoplasmic
General function: Involved in phosphoric diester hydrolase activity
Domains: PI-PLC-X (PF00388)

Associated metabolites:
Phosphatidylinositol-3,4,5-trisphosphate; PI(16:0/16:0); PI(16:0/16:1(9Z)); PI(16:0/16:2(9Z,12Z)); PI(16:0/18:0); PI(16:0/18:1(11Z)); PI(16:0/18:1(9Z)); PI(16:0/18:2(9Z,12Z)); PI(16:0/20:0); PI(16:0/20:2(11Z,14Z)); PI(16:0/20:3(5Z,8Z,11Z)); PI(16:0/20:3(8Z,11Z,14Z)); PI(16:0/20:4(5Z,8Z,11Z,14Z)); PI(16:0/20:4(8Z,11Z,14Z,17Z)); PI(16:0/22:2(13Z,16Z)); PI(16:0/22:3(10Z,13Z,16Z)); PI(16:0/22:4(10Z,13Z,16Z,19Z)); PI(16:0/22:4(7Z,10Z,13Z,16Z)); PI(16:0/22:5(4Z,7Z,10Z,13Z,16Z)); PI(16:0/22:5(7Z,10Z,13Z,16Z,19Z)); PI(16:1(9Z)/16:0); PI(16:1(9Z)/16:1(9Z)); PI(16:1(9Z)/18:0); PI(16:1(9Z)/18:1(11Z)); PI(16:1(9Z)/18:1(9Z)); PI(16:2(9Z,12Z)/16:0); PI(16:2(9Z,12Z)/18:0); PI(16:2(9Z,12Z)/22:3(10Z,13Z,16Z)); PI(18:0/16:0); PI(18:0/16:1(9Z)); PI(18:0/16:2(9Z,12Z)); PI(18:0/18:0); PI(18:0/18:2(9Z,12Z)); PI(18:0/18:3(6Z,9Z,12Z)); PI(18:0/18:3(9Z,12Z,15Z)); PI(18:0/20:2(11Z,14Z)); PI(18:0/20:3(5Z,8Z,11Z)); PI(18:0/20:3(8Z,11Z,14Z)); PI(18:0/20:4(5Z,8Z,11Z,14Z)); PI(18:0/20:4(8Z,11Z,14Z,17Z)); PI(18:0/22:4(10Z,13Z,16Z,19Z)); PI(18:0/22:4(7Z,10Z,13Z,16Z)); PI(18:0/22:5(4Z,7Z,10Z,13Z,16Z)); PI(18:0/22:5(7Z,10Z,13Z,16Z,19Z)); PI(18:0/22:6(4Z,7Z,10Z,13Z,16Z,19Z)); PI(18:1(11Z)/16:0); PI(18:1(11Z)/16:1(9Z)); PI(18:1(11Z)/18:1(11Z)); PI(18:1(11Z)/18:1(9Z)); PI(18:1(11Z)/18:2(9Z,12Z)); PI(18:1(11Z)/18:3(6Z,9Z,12Z)); PI(18:1(11Z)/18:3(9Z,12Z,15Z)); PI(18:1(11Z)/20:1(11Z)); PI(18:1(11Z)/20:3(5Z,8Z,11Z)); PI(18:1(11Z)/20:3(8Z,11Z,14Z)); PI(18:1(11Z)/20:4(5Z,8Z,11Z,14Z)); PI(18:1(11Z)/20:4(8Z,11Z,14Z,17Z)); PI(18:1(9Z)/16:0); PI(18:1(9Z)/16:1(9Z)); PI(18:1(9Z)/18:1(11Z)); PI(18:1(9Z)/18:1(9Z)); PI(18:1(9Z)/18:2(9Z,12Z)); PI(18:1(9Z)/18:3(6Z,9Z,12Z)); PI(18:1(9Z)/18:3(9Z,12Z,15Z)); PI(18:1(9Z)/20:1(11Z)); PI(18:1(9Z)/20:3(5Z,8Z,11Z)); PI(18:1(9Z)/20:3(8Z,11Z,14Z)); PI(18:1(9Z)/20:4(5Z,8Z,11Z,14Z)); PI(18:1(9Z)/20:4(8Z,11Z,14Z,17Z)); PI(18:2(9Z,12Z)/16:0); PI(18:2(9Z,12Z)/18:0); PI(18:2(9Z,12Z)/18:1(11Z)); PI(18:2(9Z,12Z)/18:1(9Z)); PI(18:2(9Z,12Z)/18:2(9Z,12Z)); PI(18:2(9Z,12Z)/20:0); PI(18:2(9Z,12Z)/20:1(11Z)); PI(18:2(9Z,12Z)/20:2(11Z,14Z)); PI(18:2(9Z,12Z)/20:3(5Z,8Z,11Z)); PI(18:2(9Z,12Z)/20:3(8Z,11Z,14Z)); PI(18:2(9Z,12Z)/22:2(13Z,16Z)); PI(18:2(9Z,12Z)/22:3(10Z,13Z,16Z)); PI(18:3(6Z,9Z,12Z)/18:0); PI(18:3(6Z,9Z,12Z)/18:1(11Z)); PI(18:3(6Z,9Z,12Z)/18:1(9Z)); PI(18:3(6Z,9Z,12Z)/22:3(10Z,13Z,16Z)); PI(18:3(9Z,12Z,15Z)/18:0); PI(18:3(9Z,12Z,15Z)/18:1(11Z)); PI(18:3(9Z,12Z,15Z)/18:1(9Z)); PI(18:3(9Z,12Z,15Z)/22:3(10Z,13Z,16Z)); PI(20:0/16:0); PI(20:0/18:2(9Z,12Z)); PI(20:0/20:3(8Z,11Z,14Z)); PI(20:0/20:4(5Z,8Z,11Z,14Z)); PI(20:1(11Z)/18:1(11Z)); PI(20:1(11Z)/18:1(9Z)); PI(20:1(11Z)/18:2(9Z,12Z)); PI(20:1(11Z)/20:4(5Z,8Z,11Z,14Z)); PI(20:1(11Z)/20:4(8Z,11Z,14Z,17Z)); PI(20:2(11Z,14Z)/16:0); PI(20:2(11Z,14Z)/18:0); PI(20:2(11Z,14Z)/18:2(9Z,12Z)); PI(20:2(11Z,14Z)/20:2(11Z,14Z)); PI(20:3(5Z,8Z,11Z)/16:0); PI(20:3(5Z,8Z,11Z)/18:0); PI(20:3(5Z,8Z,11Z)/18:1(11Z)); PI(20:3(5Z,8Z,11Z)/18:1(9Z)); PI(20:3(5Z,8Z,11Z)/18:2(9Z,12Z)); PI(20:3(5Z,8Z,11Z)/20:3(5Z,8Z,11Z)); PI(20:3(5Z,8Z,11Z)/20:3(8Z,11Z,14Z)); PI(20:3(8Z,11Z,14Z)/16:0); PI(20:3(8Z,11Z,14Z)/18:0); PI(20:3(8Z,11Z,14Z)/18:1(11Z)); PI(20:3(8Z,11Z,14Z)/18:1(9Z)); PI(20:3(8Z,11Z,14Z)/18:2(9Z,12Z)); PI(20:3(8Z,11Z,14Z)/20:3(5Z,8Z,11Z)); PI(20:3(8Z,11Z,14Z)/20:3(8Z,11Z,14Z)); PI(20:4(5Z,8Z,11Z,14Z)/16:0); PI(20:4(5Z,8Z,11Z,14Z)/18:0); PI(20:4(5Z,8Z,11Z,14Z)/18:1(11Z)); PI(20:4(5Z,8Z,11Z,14Z)/18:1(9Z)); PI(20:4(5Z,8Z,11Z,14Z)/20:0); PI(20:4(5Z,8Z,11Z,14Z)/20:1(11Z)); PI(20:4(8Z,11Z,14Z,17Z)/16:0); PI(20:4(8Z,11Z,14Z,17Z)/18:0); PI(20:4(8Z,11Z,14Z,17Z)/18:1(11Z)); PI(20:4(8Z,11Z,14Z,17Z)/18:1(9Z)); PI(20:4(8Z,11Z,14Z,17Z)/20:0); PI(20:4(8Z,11Z,14Z,17Z)/20:1(11Z)); PI(22:2(13Z,16Z)/16:0); PI(22:2(13Z,16Z)/18:2(9Z,12Z)); PI(22:3(10Z,13Z,16Z)/16:0); PI(22:3(10Z,13Z,16Z)/16:2(9Z,12Z)); PI(22:3(10Z,13Z,16Z)/18:2(9Z,12Z)); PI(22:3(10Z,13Z,16Z)/18:3(6Z,9Z,12Z)); PI(22:3(10Z,13Z,16Z)/18:3(9Z,12Z,15Z)); PI(22:4(10Z,13Z,16Z,19Z)/16:0); PI(22:4(10Z,13Z,16Z,19Z)/18:0); PI(22:4(7Z,10Z,13Z,16Z)/16:0); PI(22:4(7Z,10Z,13Z,16Z)/18:0); PI(22:5(4Z,7Z,10Z,13Z,16Z)/16:0); PI(22:5(4Z,7Z,10Z,13Z,16Z)/18:0); PI(22:5(7Z,10Z,13Z,16Z,19Z)/16:0); PI(22:5(7Z,10Z,13Z,16Z,19Z)/18:0); PI(22:6(4Z,7Z,10Z,13Z,16Z,19Z)/18:0); PIP(16:0/22:4(10Z,13Z,16Z,19Z)); PIP(16:0/18:0); PIP(16:0/18:1(11Z)); PIP[3'](16:0/18:1(9Z)); PIP(16:0/18:2(9Z,12Z)); PIP(16:0/20:1(11Z)); PIP(16:0/20:2(11Z,14Z)); PIP(16:0/20:3(5Z,8Z,11Z)); PIP(16:0/20:3(8Z,11Z,14Z)); PIP(16:0/20:4(5Z,8Z,11Z,14Z)); PIP(16:0/20:4(8Z,11Z,14Z,17Z)); PIP(16:0/22:2(13Z,16Z)); PIP(16:0/22:4(7Z,10Z,13Z,16Z)); PIP(16:0/22:5(4Z,7Z,10Z,13Z,16Z)); PIP(16:0/22:5(7Z,10Z,13Z,16Z,19Z)); PIP(16:1(9Z)/16:1(9Z)); PIP(16:1(9Z)/18:0); PIP(16:1(9Z)/18:1(11Z)); PIP(16:1(9Z)/18:1(9Z)); PIP(16:2(9Z,12Z)/16:0); PIP(16:2(9Z,12Z)/18:0); PIP(16:2(9Z,12Z)/22:3(10Z,13Z,16Z)); PIP(18:0/16:0); PIP(18:0/16:1(9Z)); PIP(18:0/16:2(9Z,12Z)); PIP(18:0/18:1(11Z)); PIP(18:0/18:1(9Z)); PIP(18:0/18:2(9Z,12Z)); PIP(18:0/18:3(6Z,9Z,12Z)); PIP(18:0/18:3(9Z,12Z,15Z)); PIP(18:0/20:3(5Z,8Z,11Z)); PIP(18:0/20:3(8Z,11Z,14Z)); PIP(18:0/20:4(5Z,8Z,11Z,14Z)); PIP(18:0/20:4(8Z,11Z,14Z,17Z)); PIP(18:1(11Z)/16:0); PIP(18:1(11Z)/16:1(9Z)); PIP(18:1(11Z)/18:0); PIP(18:1(11Z)/18:1(11Z)); PIP(18:1(11Z)/18:1(9Z)); PIP(18:1(11Z)/18:2(9Z,12Z)); PIP(18:1(11Z)/18:3(6Z,9Z,12Z)); PIP(18:1(11Z)/20:3(5Z,8Z,11Z)); PIP(18:1(11Z)/20:3(8Z,11Z,14Z)); PIP(18:1(11Z)/20:4(5Z,8Z,11Z,14Z)); PIP(18:1(11Z)/20:4(8Z,11Z,14Z,17Z)); PIP(18:1(15Z)/20:1(11Z)); PIP(18:1(9Z)/16:0); PIP(18:1(9Z)/16:1(9Z)); PIP(18:1(9Z)/18:0); PIP(18:1(9Z)/18:1(11Z)); PIP(18:1(9Z)/18:1(9Z)); PIP(18:1(9Z)/18:2(9Z,12Z)); PIP(18:1(9Z)/20:1(11Z)); PIP(18:1(9Z)/20:3(5Z,8Z,11Z)); PIP(18:1(9Z)/20:3(8Z,11Z,14Z)); PIP(18:1(9Z)/20:4(5Z,8Z,11Z,14Z)); PIP(18:1(9Z)/20:4(8Z,11Z,14Z,17Z)); PIP(18:1(9Z)/18:3(6Z,9Z,12Z)); PIP(18:2(9Z,12Z)/16:0); PIP(18:2(9Z,12Z)/18:0); PIP(18:2(9Z,12Z)/18:1(11Z)); PIP(18:2(9Z,12Z)/18:1(9Z)); PIP(18:2(9Z,12Z)/18:2(9Z,12Z)); PIP(18:2(9Z,12Z)/20:0); PIP(18:2(9Z,12Z)/20:1(11Z)); PIP(18:2(9Z,12Z)/20:2(11Z,14Z)); PIP(18:2(9Z,12Z)/20:3(5Z,8Z,11Z)); PIP(18:2(9Z,12Z)/20:3(8Z,11Z,14Z)); PIP(18:3(6Z,9Z,12Z)/18:0); PIP(18:3(6Z,9Z,12Z)/18:1(11Z)); PIP(18:3(6Z,9Z,12Z)/18:1(9Z)); PIP(18:3(9Z,12Z,15Z)/18:0); PIP(20:0/18:2(9Z,12Z)); PIP(20:1(11Z)/16:0); PIP(20:1(11Z)/18:1(11Z)); PIP(20:1(11Z)/18:1(9Z)); PIP(20:1(11Z)/18:2(9Z,12Z)); PIP(20:2(11Z,14Z)/18:0); PIP(20:2(11Z,14Z)/16:0); PIP(20:2(11Z,14Z)/18:2(9Z,12Z)); PIP(20:3(5Z,8Z,11Z)/16:0); PIP(20:3(5Z,8Z,11Z)/18:0); PIP(20:3(5Z,8Z,11Z)/18:1(11Z)); PIP(20:3(5Z,8Z,11Z)/18:1(9Z)); PIP(20:3(5Z,8Z,11Z)/18:2(9Z,12Z)); PIP(20:3(8Z,11Z,14Z)/16:0); PIP(20:3(8Z,11Z,14Z)/18:0); PIP(20:3(8Z,11Z,14Z)/18:1(11Z)); PIP(20:3(8Z,11Z,14Z)/18:1(9Z)); PIP(20:3(8Z,11Z,14Z)/18:2(9Z,12Z)); PIP(20:4(5Z,8Z,11Z,14Z)/16:0); PIP(20:4(5Z,8Z,11Z,14Z)/18:0); PIP(20:4(5Z,8Z,11Z,14Z)/18:1(11Z)); PIP(20:4(5Z,8Z,11Z,14Z)/18:1(9Z)); PIP(20:4(8Z,11Z,14Z,17Z)/16:0); PIP(20:4(8Z,11Z,14Z,17Z)/18:0); PIP(20:4(8Z,11Z,14Z,17Z)/18:1(11Z)); PIP(20:4(8Z,11Z,14Z,17Z)/18:1(9Z)); PIP(22:2(13Z,16Z)/16:0); PIP(22:3(10Z,13Z,16Z)/16:2(9Z,12Z)); PIP(22:4(10Z,13Z,16Z,19Z)/16:0); PIP(22:4(7Z,10Z,13Z,16Z)/16:0); PIP(22:5(4Z,7Z,10Z,13Z,16Z)/16:0); PIP(22:5(7Z,10Z,13Z,16Z,19Z)/16:0); PIP2(16:0/16:0); PIP2(16:0/16:1(9Z)); PIP2(16:0/16:2(9Z,12Z)); PIP2(16:0/18:0); PIP2(16:0/18:1(11Z)); PIP2(16:0/18:1(9Z)); PIP2(16:0/18:2(9Z,12Z)); PIP2(16:0/20:1(11Z)); PIP2(16:0/20:2(11Z,14Z)); PIP2(16:0/20:3(5Z,8Z,11Z)); PIP2(16:0/20:3(8Z,11Z,14Z)); PIP2(16:0/20:4(5Z,8Z,11Z,14Z)); PIP2(16:0/20:4(8Z,11Z,14Z,17Z)); PIP2(16:0/22:2(13Z,16Z)); PIP2(16:0/22:3(10Z,13Z,16Z)); PIP2(16:0/22:4(10Z,13Z,16Z,19Z)); PIP2(16:0/22:4(7Z,10Z,13Z,16Z)); PIP2(16:0/22:5(4Z,7Z,10Z,13Z,16Z)); PIP2(16:0/22:5(7Z,10Z,13Z,16Z,19Z)); PIP2(16:1(9Z)/16:0); PIP2(16:1(9Z)/16:1(9Z)); PIP2(16:1(9Z)/18:0); PIP2(16:1(9Z)/18:1(11Z)); PIP2(16:1(9Z)/18:1(9Z)); PIP2(16:2(9Z,12Z)/16:0); PIP2(16:2(9Z,12Z)/18:0); PIP2(16:2(9Z,12Z)/22:3(10Z,13Z,16Z)); PIP2(18:0/16:0); PIP2(18:0/16:1(9Z)); PIP2(18:0/16:2(9Z,12Z)); PIP2(18:0/18:1(11Z)); PIP2(18:0/18:1(9Z)); PIP2(18:0/18:2(9Z,12Z)); PIP2(18:0/18:3(6Z,9Z,12Z)); PIP2(18:0/18:3(9Z,12Z,15Z)); PIP2(18:0/20:2(11Z,14Z)); PIP2(18:0/20:3(5Z,8Z,11Z)); PIP2(18:0/20:3(8Z,11Z,14Z)); PIP2(18:0/20:4(5Z,8Z,11Z,14Z)); PIP2(18:0/20:4(8Z,11Z,14Z,17Z)); PIP2(18:1(11Z)/16:0); PIP2(18:1(11Z)/16:1(9Z)); PIP2(18:1(11Z)/18:0); PIP2(18:1(11Z)/18:1(11Z)); PIP2(18:1(11Z)/18:1(9Z)); PIP2(18:1(11Z)/18:2(9Z,12Z)); PIP2(18:1(11Z)/18:3(6Z,9Z,12Z)); PIP2(18:1(11Z)/18:3(9Z,12Z,15Z)); PIP2(18:1(11Z)/20:1(11Z)); PIP2(18:1(11Z)/20:3(5Z,8Z,11Z)); PIP2(18:1(11Z)/20:3(8Z,11Z,14Z)); PIP2(18:1(11Z)/20:4(5Z,8Z,11Z,14Z)); PIP2(18:1(11Z)/20:4(8Z,11Z,14Z,17Z)); PIP2(18:1(9Z)/16:0); PIP2(18:1(9Z)/16:1(9Z)); PIP2(18:1(9Z)/18:0); PIP2(18:1(9Z)/18:1(11Z)); PIP2(18:1(9Z)/18:1(9Z)); PIP2(18:1(9Z)/18:2(9Z,12Z)); PIP2(18:1(9Z)/18:3(6Z,9Z,12Z)); PIP2(18:1(9Z)/18:3(9Z,12Z,15Z)); PIP2(18:1(9Z)/20:1(11Z)); PIP2(18:1(9Z)/20:3(5Z,8Z,11Z)); PIP2(18:1(9Z)/20:3(8Z,11Z,14Z)); PIP2(18:1(9Z)/20:4(5Z,8Z,11Z,14Z)); PIP2(18:1(9Z)/20:4(8Z,11Z,14Z,17Z)); PIP2(18:2(9Z,12Z)/16:0); PIP2(18:2(9Z,12Z)/18:0); PIP2(18:2(9Z,12Z)/18:1(11Z)); PIP2(18:2(9Z,12Z)/18:1(9Z)); PIP2(18:2(9Z,12Z)/18:2(9Z,12Z)); PIP2(18:2(9Z,12Z)/20:0); PIP2(18:2(9Z,12Z)/20:1(11Z)); PIP2(18:2(9Z,12Z)/20:2(11Z,14Z)); PIP2(18:2(9Z,12Z)/20:3(5Z,8Z,11Z)); PIP2(18:2(9Z,12Z)/20:3(8Z,11Z,14Z)); PIP2(18:3(6Z,9Z,12Z)/18:0); PIP2(18:3(6Z,9Z,12Z)/18:1(11Z)); PIP2(18:3(6Z,9Z,12Z)/18:1(9Z)); PIP2(18:3(9Z,12Z,15Z)/18:0); PIP2(18:3(9Z,12Z,15Z)/18:1(11Z)); PIP2(18:3(9Z,12Z,15Z)/18:1(9Z)); PIP2(20:0/18:2(9Z,12Z)); PIP2(20:1(11Z)/16:0); PIP2(20:1(11Z)/18:1(11Z)); PIP2(20:1(11Z)/18:1(9Z)); PIP2(20:1(11Z)/18:2(9Z,12Z)); PIP2(20:2(11Z,14Z)/16:0); PIP2(20:2(11Z,14Z)/18:0); PIP2(20:2(11Z,14Z)/18:2(9Z,12Z)); PIP2(20:3(5Z,8Z,11Z)/16:0); PIP2(20:3(5Z,8Z,11Z)/18:0); PIP2(20:3(5Z,8Z,11Z)/18:1(11Z)); PIP2(20:3(5Z,8Z,11Z)/18:1(9Z)); PIP2(20:3(5Z,8Z,11Z)/18:2(9Z,12Z)); PIP2(20:3(8Z,11Z,14Z)/16:0); PIP2(20:3(8Z,11Z,14Z)/18:0); PIP2(20:3(8Z,11Z,14Z)/18:1(11Z)); PIP2(20:3(8Z,11Z,14Z)/18:1(9Z)); PIP2(20:3(8Z,11Z,14Z)/18:2(9Z,12Z)); PIP2(20:4(5Z,8Z,11Z,14Z)/16:0); PIP2(20:4(5Z,8Z,11Z,14Z)/18:0); PIP2(20:4(5Z,8Z,11Z,14Z)/18:1(11Z)); PIP2(20:4(5Z,8Z,11Z,14Z)/18:1(9Z)); PIP2(20:4(8Z,11Z,14Z,17Z)/16:0); PIP2(20:4(8Z,11Z,14Z,17Z)/18:0); PIP2(20:4(8Z,11Z,14Z,17Z)/18:1(11Z)); PIP2(20:4(8Z,11Z,14Z,17Z)/18:1(9Z)); PIP2(22:2(13Z,16Z)/16:0); PIP2(22:3(10Z,13Z,16Z)/16:0); PIP2(22:3(10Z,13Z,16Z)/16:2(9Z,12Z)); PIP2(22:4(10Z,13Z,16Z,19Z)/16:0); PIP2(22:4(7Z,10Z,13Z,16Z)/16:0); PIP2(22:5(4Z,7Z,10Z,13Z,16Z)/16:0); PIP2(22:5(7Z,10Z,13Z,16Z,19Z)/16:0); PIP3(16:0/16:0); PIP3(16:0/16:1(9Z)); PIP3(16:0/18:1(11Z)); PIP3(16:0/18:1(9Z)); PIP3(18:0/16:1(9Z)); PIP3(18:0/18:1(11Z)); PIP3(18:0/18:1(9Z)); PIP3(18:1(11Z)/18:1(11Z)); PIP3(18:1(11Z)/18:1(9Z)); PIP3(18:1(11Z)/20:3(5Z,8Z,11Z)); PIP3(18:1(11Z)/20:3(8Z,11Z,14Z)); PIP3(18:1(9Z)/18:1(11Z)); PIP3(18:1(9Z)/18:1(9Z)); PIP3(18:1(9Z)/20:3(5Z,8Z,11Z)); PIP3(18:1(9Z)/20:3(8Z,11Z,14Z)); PIP3(18:2(9Z,12Z)/20:1(11Z))

Gene Ontology:
Function: phospholipase c activity; phosphoric diester hydrolase activity; phosphoric ester hydrolase activity; hydrolase activity; catalytic activity; lipase activity; phospholipase activity; hydrolase activity, acting on ester bonds
Process: metabolic process; primary metabolic process; lipid metabolic process; signaling pathway; signaling; intracellular signaling pathway

References:
PMID 17974005, PMID 15372022

Protein: PI-PLC X domain-containing protein 3 (gene PLCXD3, UniProt Q63HM9, HMDBP07341, locus 5p13.1)